ADSS1: pathway-derived functional interactions
Reactome functional interaction network. Organism: Homo sapiens.

- ADSS1 is acted on by [catalysis] NFATC1, NFATC2, NFATC3, NFATC4.